alpha-maltopentaose (cpd40111) in ModelSEED biochemistry

formula C30H52O26, charge 0; SMILES OC[C@H]1O[C@H](O[C@H]2[C@H](O)[C@@H](O)[C@@H](O[C@H]3[C@H](O)[C@@H](O)[C@@H](O[C@H]4[C@H](O)[C@@H](O)[C@@H](O[C@H]5[C@H](O)[C@@H](O)[C@@H](O)O[C@@H]5CO)O[C@@H]4CO)O[C@@H]3CO)O[C@@H]2CO)[C@H](O)[C@@H](O)[C@@H]1O; InChIKey FTNIPWXXIGNQQF-DWTFCAFKSA-N

Synonyms: alpha-D-Glcp-(1->4)-alpha-D-Glcp-(1->4)-alpha-D-Glcp-(1->4)-alpha-D-Glcp-(1->4)-alpha-D-Glcp; alpha-D-glucopyranosyl-(1->4)-alpha-D-glucopyranosyl-(1->4)-alpha-D-glucopyranosyl-(1->4)-alpha-D-glucopyranosyl-(1->4)-alpha-D-glucopyranose

ChEBI 61952

Formed in:
- Maltose + alpha-maltotetraose <=> beta-D-Glucose + alpha-maltopentaose (rxn49897)
- Phosphate + alpha-maltohexaose <=> Glucose-1-phosphate + alpha-maltopentaose (rxn49905)
Consumed in:
- Maltose + alpha-maltopentaose <=> beta-D-Glucose + alpha-maltohexaose (rxn49898)
- Phosphate + alpha-maltopentaose <=> Glucose-1-phosphate + alpha-maltotetraose (rxn49904)